One subsystem of iECBD_1354, a genome-scale metabolic model of Escherichia coli 'BL21-Gold(DE3)pLysS AG': 9 reactions and 8 genes.

1. Aminoacetone:oxygen oxidoreductase(deaminating)(flavin-containing), EC 1.4.3.4, 1.4.3.21, 1.4.3.6
   Aminoacetone + H2O + O2 => Hydrogen peroxide + Methylglyoxal + Ammonium  (cytosol)

2. Aldose reductase (methylglyoxal), EC 1.1.1.-
   H+ + Methylglyoxal + Nicotinamide adenine dinucleotide phosphate - reduced => Acetol cytosol + Nicotinamide adenine dinucleotide phosphate  (cytosol)
   Genes: ECBD_0728 or ECBD_3417 or ECBD_1863 or ECBD_0737

3. Glyoxalase III, EC 4.2.1.130
   H2O + Methylglyoxal => H+ + D-Lactate  (cytosol)

4. D-Lactaldehyde:NAD+ 1-oxidoreductase, EC 1.1.1.79, 1.1.1.78
   H+ + Methylglyoxal + Nicotinamide adenine dinucleotide - reduced => D-Lactaldehyde + Nicotinamide adenine dinucleotide  (cytosol)
   Genes: ECBD_4078

5. Lacaldehyde reductase (R-propane-1,2-diol forming), EC 1.1.1.77
   H+ + D-Lactaldehyde + Nicotinamide adenine dinucleotide - reduced <=> (R)-Propane-1,2-diol + Nicotinamide adenine dinucleotide  (cytosol)

6. L-Lactaldehyde:NADP+ 1-oxidoreductase, EC 1.1.1.283, 1.2.1.49
   H+ + Methylglyoxal + Nicotinamide adenine dinucleotide phosphate - reduced => L-Lactaldehyde + Nicotinamide adenine dinucleotide phosphate  (cytosol)

7. Lactoylglutathione lyase, EC 4.4.1.5
   Reduced glutathione + Methylglyoxal => (R)-S-Lactoylglutathione  (cytosol)
   Genes: ECBD_1992

8. Hydroxyacylglutathione hydrolase, EC 3.1.2.6
   H2O + (R)-S-Lactoylglutathione => Reduced glutathione + H+ + D-Lactate  (cytosol)
   Genes: ECBD_3412

9. Methylglyoxal synthase, EC 4.2.3.3
   Dihydroxyacetone phosphate => Methylglyoxal + Phosphate  (cytosol)
   Genes: ECBD_2631

Genes: ECBD_0728, ECBD_3417, ECBD_1863, ECBD_0737, ECBD_3412, ECBD_4078, ECBD_1992, ECBD_2631

Subsystem: Methylglyoxal Metabolism